glutathione-BPDE conjugate
Homo sapiens, Comparative Toxicogenomics Database, MeSH C113118

Interactions in context:
- ABCC1 protein affects the export of glutathione-BPDE conjugate (PMID 22899102)
- ABCC2 protein affects the export of glutathione-BPDE conjugate (PMID 22899102)
